RHEA:16497: 23S rRNA (adenine(1618)-N(6))-methyltransferase

Enzyme classification: EC 2.1.1.181, 23S rRNA (adenine(1618)-N(6))-methyltransferase
Equation: adenosine(1618) in 23S rRNA + S-adenosyl-L-methionine = N(6)-methyladenosine(1618) in 23S rRNA + S-adenosyl-L-homocysteine + H(+)
Left side:
- adenosine(1618) in 23S rRNA: GENERIC:10229; reactive part AMP residue (CHEBI:74411, position 1618)
- S-adenosyl-L-methionine [S-adenosyl-L-methionine zwitterion]: CHEBI:59789; formula C15H23N6O5S, charge 1; SMILES C[S+](CC[C@H]([NH3+])C(=O)[O-])C[C@H]1O[C@@H](n2cnc3c(N)ncnc32)[C@H](O)[C@@H]1O
Right side:
- N(6)-methyladenosine(1618) in 23S rRNA: GENERIC:10231; reactive part N(6)-methyladenosine 5'-phosphate residue (CHEBI:74449, position 1618)
- S-adenosyl-L-homocysteine [S-adenosyl-L-homocysteine zwitterion]: CHEBI:57856; formula C14H20N6O5S, charge 0; SMILES Nc1ncnc2c1ncn2[C@@H]1O[C@H](CSCC[C@H]([NH3+])C(=O)[O-])[C@@H](O)[C@H]1O
- H(+) [hydron]: CHEBI:15378; formula H, charge 1; SMILES [H+]
Reaction SMILES (left to right): *O[C@H]1[C@@H](O)[C@H](N2C=NC3=C2N=CN=C3N)O[C@@H]1COP(*)(=O)[O-].C[S+](CC[C@H]([NH3+])C(=O)[O-])C[C@H]1O[C@@H](N2C=NC3=C2N=CN=C3N)[C@H](O)[C@@H]1O>>*O[C@H]1[C@@H](O)[C@H](N2C=NC3=C(NC)N=CN=C32)O[C@@H]1COP(*)(=O)[O-].NC1=NC=NC2=C1N=CN2[C@@H]1O[C@H](CSCC[C@H]([NH3+])C(=O)[O-])[C@@H](O)[C@H]1O.[H+]
Status: approved, chemically balanced.
Gene Ontology function: GO:0052907 23S rRNA (adenine(1618)-N(6))-methyltransferase activity
Cross-references: EcoCyc RXN-11596; MetaCyc RXN-11596; KEGG R07232
Specific form of: adenosine in rRNA + S-adenosyl-L-methionine = N(6)-methyladenosine in rRNA + S-adenosyl-L-homocysteine + H(+) (RHEA:58728)

Enzymes curated in Swiss-Prot (124 proteins, 124 organisms):
- Escherichia coli (strain K12): rlmF, Ribosomal RNA large subunit methyltransferase F (P75782; physiological direction left-to-right; experimental; PMID:18021804)
- Aeromonas hydrophila subsp. hydrophila (strain ATCC 7966 / DSM 30187 / BCRC 13018 / CCUG 14551 / JCM 1027 / KCTC 2358 / NCIMB 9240 / NCTC 8049): rlmF, Ribosomal RNA large subunit methyltransferase F (A0KHV5; by sequence model)
- Aeromonas salmonicida (strain A449): rlmF, Ribosomal RNA large subunit methyltransferase F (A4SKI2; by sequence model)
- Aliivibrio fischeri (strain ATCC 700601 / ES114) (Vibrio fischeri): rlmF, Ribosomal RNA large subunit methyltransferase F (Q5DYC3; by sequence model)
- Aliivibrio fischeri (strain MJ11) (Vibrio fischeri): rlmF, Ribosomal RNA large subunit methyltransferase F (B5EVS5; by sequence model)
- Azotobacter vinelandii (strain DJ / ATCC BAA-1303): rlmF, Ribosomal RNA large subunit methyltransferase F (C1DPF6; by sequence model)
- Bacteroides fragilis (strain ATCC 25285 / DSM 2151 / CCUG 4856 / JCM 11019 / LMG 10263 / NCTC 9343 / Onslow / VPI 2553 / EN-2): rlmF, Ribosomal RNA large subunit methyltransferase F (Q5LBA7; by sequence model)
- Bacteroides fragilis (strain YCH46): rlmF, Ribosomal RNA large subunit methyltransferase F (Q64RQ5; by sequence model)
- Bacteroides thetaiotaomicron (strain ATCC 29148 / DSM 2079 / JCM 5827 / CCUG 10774 / NCTC 10582 / VPI-5482 / E50): rlmF, Ribosomal RNA large subunit methyltransferase F (Q89YP0; by sequence model)
- Christiangramia forsetii (strain DSM 17595 / CGMCC 1.15422 / KT0803) (Gramella forsetii): rlmF, Ribosomal RNA large subunit methyltransferase F (A0M4S0; by sequence model)
- Citrobacter koseri (strain ATCC BAA-895 / CDC 4225-83 / SGSC4696): rlmF, Ribosomal RNA large subunit methyltransferase F (A8AIX5; by sequence model)
- Colwellia psychrerythraea (strain 34H / ATCC BAA-681) (Vibrio psychroerythus): rlmF, Ribosomal RNA large subunit methyltransferase F (Q482M9; by sequence model)
- Cronobacter sakazakii (strain ATCC BAA-894) (Enterobacter sakazakii): rlmF, Ribosomal RNA large subunit methyltransferase F (A7MEZ1; by sequence model)
- Cytophaga hutchinsonii (strain ATCC 33406 / DSM 1761 / CIP 103989 / NBRC 15051 / NCIMB 9469 / D465): rlmF, Ribosomal RNA large subunit methyltransferase F (Q11XA9; by sequence model)
- Dechloromonas aromatica (strain RCB): rlmF, Ribosomal RNA large subunit methyltransferase F (Q47C26; by sequence model)
- Desulfotalea psychrophila (strain LSv54 / DSM 12343): rlmF, Ribosomal RNA large subunit methyltransferase F (Q6ANQ6; by sequence model)
- Ectopseudomonas mendocina (strain ymp) (Pseudomonas mendocina): rlmF, Ribosomal RNA large subunit methyltransferase F (A4XY67; by sequence model)
- Enterobacter sp. (strain 638): rlmF, Ribosomal RNA large subunit methyltransferase F (A4W8E5; by sequence model)
- Escherichia coli (strain 55989 / EAEC): rlmF, Ribosomal RNA large subunit methyltransferase F (B7LC90; by sequence model)
- Escherichia coli (strain ATCC 8739 / DSM 1576 / NBRC 3972 / NCIMB 8545 / WDCM 00012 / Crooks): rlmF, Ribosomal RNA large subunit methyltransferase F (B1IXG1; by sequence model)
- Escherichia coli (strain K12 / DH10B): rlmF, Ribosomal RNA large subunit methyltransferase F (B1X7D7; by sequence model)
- Escherichia coli (strain K12 / MC4100 / BW2952): rlmF, Ribosomal RNA large subunit methyltransferase F (C4ZXX9; by sequence model)
- Escherichia coli (strain SMS-3-5 / SECEC): rlmF, Ribosomal RNA large subunit methyltransferase F (B1LM99; by sequence model)
- Escherichia coli (strain UTI89 / UPEC): rlmF, Ribosomal RNA large subunit methyltransferase F (Q1REB8; by sequence model)
- Escherichia coli O127:H6 (strain E2348/69 / EPEC): rlmF, Ribosomal RNA large subunit methyltransferase F (B7UM03; by sequence model)
- Escherichia coli O139:H28 (strain E24377A / ETEC): rlmF, Ribosomal RNA large subunit methyltransferase F (A7ZJM2; by sequence model)
- Escherichia coli O157:H7: rlmF, Ribosomal RNA large subunit methyltransferase F (Q8X7W6; by sequence model)
- Escherichia coli O157:H7 (strain EC4115 / EHEC): rlmF, Ribosomal RNA large subunit methyltransferase F (B5YS99; by sequence model)
- Escherichia coli O17:K52:H18 (strain UMN026 / ExPEC): rlmF, Ribosomal RNA large subunit methyltransferase F (B7NAA7; by sequence model)
- Escherichia coli O1:K1 / APEC: rlmF, Ribosomal RNA large subunit methyltransferase F (A1A947; by sequence model)
- Escherichia coli O45:K1 (strain S88 / ExPEC): rlmF, Ribosomal RNA large subunit methyltransferase F (B7MGR5; by sequence model)
- Escherichia coli O6:H1 (strain CFT073 / ATCC 700928 / UPEC): rlmF, Ribosomal RNA large subunit methyltransferase F (Q8FJM4; by sequence model)
- Escherichia coli O6:K15:H31 (strain 536 / UPEC): rlmF, Ribosomal RNA large subunit methyltransferase F (Q0TJP1; by sequence model)
- Escherichia coli O7:K1 (strain IAI39 / ExPEC): rlmF, Ribosomal RNA large subunit methyltransferase F (B7NNN9; by sequence model)
- Escherichia coli O8 (strain IAI1): rlmF, Ribosomal RNA large subunit methyltransferase F (B7M782; by sequence model)
- Escherichia coli O81 (strain ED1a): rlmF, Ribosomal RNA large subunit methyltransferase F (B7MQR1; by sequence model)
- Escherichia coli O9:H4 (strain HS): rlmF, Ribosomal RNA large subunit methyltransferase F (A7ZY64; by sequence model)
- Escherichia fergusonii (strain ATCC 35469 / DSM 13698 / CCUG 18766 / IAM 14443 / JCM 21226 / LMG 7866 / NBRC 102419 / NCTC 12128 / CDC 0568-73): rlmF, Ribosomal RNA large subunit methyltransferase F (B7LJV2; by sequence model)
- Flavobacterium johnsoniae (strain ATCC 17061 / DSM 2064 / JCM 8514 / BCRC 14874 / CCUG 350202 / NBRC 14942 / NCIMB 11054 / UW101) (Cytophaga johnsonae): rlmF, Ribosomal RNA large subunit methyltransferase F (A5FHX5; by sequence model)
- Flavobacterium psychrophilum (strain ATCC 49511 / DSM 21280 / CIP 103535 / JIP02/86): rlmF, Ribosomal RNA large subunit methyltransferase F (A6H0G2; by sequence model)
- Klebsiella pneumoniae subsp. pneumoniae (strain ATCC 700721 / MGH 78578): rlmF, Ribosomal RNA large subunit methyltransferase F (A6T6Q1; by sequence model)
- Klebsiella variicola (strain 342) (Klebsiella pneumoniae): rlmF, Ribosomal RNA large subunit methyltransferase F (B5XYT7; by sequence model)
- Marinomonas sp. (strain MWYL1): rlmF, Ribosomal RNA large subunit methyltransferase F (A6W2M9; by sequence model)
- Methylobacillus flagellatus (strain ATCC 51484 / DSM 6875 / VKM B-1610 / KT): rlmF, Ribosomal RNA large subunit methyltransferase F (Q1H501; by sequence model)
- Pectobacterium atrosepticum (strain SCRI 1043 / ATCC BAA-672) (Erwinia carotovora subsp. atroseptica): rlmF, Ribosomal RNA large subunit methyltransferase F (Q6D958; by sequence model)
- Pectobacterium carotovorum subsp. carotovorum (strain PC1): rlmF, Ribosomal RNA large subunit methyltransferase F (C6D8Y7; by sequence model)
- Photobacterium profundum (strain SS9): rlmF, Ribosomal RNA large subunit methyltransferase F (Q6LIW6; by sequence model)
- Pseudoalteromonas atlantica (strain T6c / ATCC BAA-1087): rlmF, Ribosomal RNA large subunit methyltransferase F (Q15VI3; by sequence model)
- Pseudoalteromonas translucida (strain TAC 125): rlmF, Ribosomal RNA large subunit methyltransferase F (Q3IBW7; by sequence model)
- Pseudomonas aeruginosa (strain ATCC 15692 / DSM 22644 / CIP 104116 / JCM 14847 / LMG 12228 / 1C / PRS 101 / PAO1): rlmF, Ribosomal RNA large subunit methyltransferase F (Q9HXG4; by sequence model)
- Pseudomonas aeruginosa (strain LESB58): rlmF, Ribosomal RNA large subunit methyltransferase F (B7UVS7; by sequence model)
- Pseudomonas aeruginosa (strain UCBPP-PA14): rlmF, Ribosomal RNA large subunit methyltransferase F (Q02RZ9; by sequence model)
- Pseudomonas entomophila (strain DSM 28517 / CCUG 61470 / CECT 7985 / L48): rlmF, Ribosomal RNA large subunit methyltransferase F (Q1I5F5; by sequence model)
- Pseudomonas fluorescens (strain ATCC BAA-477 / NRRL B-23932 / Pf-5): rlmF, Ribosomal RNA large subunit methyltransferase F (Q4KHU0; by sequence model)
- Pseudomonas fluorescens (strain Pf0-1): rlmF, Ribosomal RNA large subunit methyltransferase F (Q3KHM8; by sequence model)
- Pseudomonas fluorescens (strain SBW25): rlmF, Ribosomal RNA large subunit methyltransferase F (C3K6G1; by sequence model)
- Pseudomonas paraeruginosa (strain DSM 24068 / PA7) (Pseudomonas aeruginosa (strain PA7)): rlmF, Ribosomal RNA large subunit methyltransferase F (A6V0S3; by sequence model)
- Pseudomonas putida (strain ATCC 47054 / DSM 6125 / CFBP 8728 / NCIMB 11950 / KT2440): rlmF, Ribosomal RNA large subunit methyltransferase F (Q88P77; by sequence model)
- Pseudomonas putida (strain ATCC 700007 / DSM 6899 / JCM 31910 / BCRC 17059 / LMG 24140 / F1): rlmF, Ribosomal RNA large subunit methyltransferase F (A5VZ65; by sequence model)
- Pseudomonas putida (strain GB-1): rlmF, Ribosomal RNA large subunit methyltransferase F (B0KQK4; by sequence model)
- Pseudomonas putida (strain W619): rlmF, Ribosomal RNA large subunit methyltransferase F (B1JBB3; by sequence model)
- Pseudomonas savastanoi pv. phaseolicola (strain 1448A / Race 6) (Pseudomonas syringae pv. phaseolicola (strain 1448A / Race 6)): rlmF, Ribosomal RNA large subunit methyltransferase F (Q48MF3; by sequence model)
- Pseudomonas syringae pv. syringae (strain B728a): rlmF, Ribosomal RNA large subunit methyltransferase F (Q4ZXI1; by sequence model)
- Pseudomonas syringae pv. tomato (strain ATCC BAA-871 / DC3000): rlmF, Ribosomal RNA large subunit methyltransferase F (Q887M4; by sequence model)
- Psychrobacter arcticus (strain DSM 17307 / VKM B-2377 / 273-4): rlmF, Ribosomal RNA large subunit methyltransferase F (Q4FVS6; by sequence model)
- Psychrobacter cryohalolentis (strain ATCC BAA-1226 / DSM 17306 / VKM B-2378 / K5): rlmF, Ribosomal RNA large subunit methyltransferase F (Q1QEW1; by sequence model)
- Psychrobacter sp. (strain PRwf-1): rlmF, Ribosomal RNA large subunit methyltransferase F (A5WBC6; by sequence model)
- Psychromonas ingrahamii (strain DSM 17664 / CCUG 51855 / 37): rlmF, Ribosomal RNA large subunit methyltransferase F (A1SSI8; by sequence model)
- Saccharophagus degradans (strain 2-40 / ATCC 43961 / DSM 17024): rlmF, Ribosomal RNA large subunit methyltransferase F (Q21P11; by sequence model)
- Salmonella agona (strain SL483): rlmF, Ribosomal RNA large subunit methyltransferase F (B5F0A4; by sequence model)
- Salmonella arizonae (strain ATCC BAA-731 / CDC346-86 / RSK2980): rlmF, Ribosomal RNA large subunit methyltransferase F (A9MIS5; by sequence model)
- Salmonella dublin (strain CT_02021853): rlmF, Ribosomal RNA large subunit methyltransferase F (B5FP91; by sequence model)
- Salmonella enteritidis PT4 (strain P125109): rlmF, Ribosomal RNA large subunit methyltransferase F (B5QXT1; by sequence model)
- Salmonella gallinarum (strain 287/91 / NCTC 13346): rlmF, Ribosomal RNA large subunit methyltransferase F (B5R792; by sequence model)
- Salmonella heidelberg (strain SL476): rlmF, Ribosomal RNA large subunit methyltransferase F (B4TC80; by sequence model)
- Salmonella newport (strain SL254): rlmF, Ribosomal RNA large subunit methyltransferase F (B4T083; by sequence model)
- Salmonella paratyphi A (strain AKU_12601): rlmF, Ribosomal RNA large subunit methyltransferase F (B5BC01; by sequence model)
- Salmonella paratyphi A (strain ATCC 9150 / SARB42): rlmF, Ribosomal RNA large subunit methyltransferase F (Q5PG24; by sequence model)
- Salmonella paratyphi B (strain ATCC BAA-1250 / SPB7): rlmF, Ribosomal RNA large subunit methyltransferase F (A9MSU1; by sequence model)
- Salmonella schwarzengrund (strain CVM19633): rlmF, Ribosomal RNA large subunit methyltransferase F (B4TQW9; by sequence model)
- Salmonella typhimurium (strain LT2 / SGSC1412 / ATCC 700720): rlmF, Ribosomal RNA large subunit methyltransferase F (Q8ZQN4; by sequence model)
- Serratia proteamaculans (strain 568): rlmF, Ribosomal RNA large subunit methyltransferase F (A8GBT4; by sequence model)
- Shewanella amazonensis (strain ATCC BAA-1098 / SB2B): rlmF, Ribosomal RNA large subunit methyltransferase F (A1SBR7; by sequence model)
- Shewanella baltica (strain OS155 / ATCC BAA-1091): rlmF, Ribosomal RNA large subunit methyltransferase F (A3DAC9; by sequence model)
- Shewanella baltica (strain OS185): rlmF, Ribosomal RNA large subunit methyltransferase F (A6WHK9; by sequence model)
- Shewanella baltica (strain OS195): rlmF, Ribosomal RNA large subunit methyltransferase F (A9KVB0; by sequence model)
- Shewanella baltica (strain OS223): rlmF, Ribosomal RNA large subunit methyltransferase F (B8E3W0; by sequence model)
- Shewanella denitrificans (strain OS217 / ATCC BAA-1090 / DSM 15013): rlmF, Ribosomal RNA large subunit methyltransferase F (Q12T32; by sequence model)
- Shewanella frigidimarina (strain NCIMB 400): rlmF, Ribosomal RNA large subunit methyltransferase F (Q08A02; by sequence model)
- Shewanella halifaxensis (strain HAW-EB4): rlmF, Ribosomal RNA large subunit methyltransferase F (B0TM80; by sequence model)
- Shewanella loihica (strain ATCC BAA-1088 / PV-4): rlmF, Ribosomal RNA large subunit methyltransferase F (A3QJF9; by sequence model)
- Shewanella oneidensis (strain ATCC 700550 / JCM 31522 / CIP 106686 / LMG 19005 / NCIMB 14063 / MR-1): rlmF, Ribosomal RNA large subunit methyltransferase F (Q8EKF9; by sequence model)
- Shewanella pealeana (strain ATCC 700345 / ANG-SQ1): rlmF, Ribosomal RNA large subunit methyltransferase F (A8HA69; by sequence model)
- Shewanella putrefaciens (strain CN-32 / ATCC BAA-453): rlmF, Ribosomal RNA large subunit methyltransferase F (A4Y1N1; by sequence model)
- Shewanella sediminis (strain HAW-EB3): rlmF, Ribosomal RNA large subunit methyltransferase F (A8G1Q8; by sequence model)
- Shewanella sp. (strain ANA-3): rlmF, Ribosomal RNA large subunit methyltransferase F (A0KRF2; by sequence model)
- Shewanella sp. (strain MR-4): rlmF, Ribosomal RNA large subunit methyltransferase F (Q0HP08; by sequence model)
- Shewanella sp. (strain MR-7): rlmF, Ribosomal RNA large subunit methyltransferase F (Q0I0H7; by sequence model)
- Shewanella sp. (strain W3-18-1): rlmF, Ribosomal RNA large subunit methyltransferase F (A1RQ03; by sequence model)
- Shewanella woodyi (strain ATCC 51908 / MS32): rlmF, Ribosomal RNA large subunit methyltransferase F (B1KP42; by sequence model)
- Shigella boydii serotype 18 (strain CDC 3083-94 / BS512): rlmF, Ribosomal RNA large subunit methyltransferase F (B2TVC2; by sequence model)
- Shigella boydii serotype 4 (strain Sb227): rlmF, Ribosomal RNA large subunit methyltransferase F (Q323Y7; by sequence model)
- Shigella dysenteriae serotype 1 (strain Sd197): rlmF, Ribosomal RNA large subunit methyltransferase F (Q32I85; by sequence model)
- Shigella flexneri: rlmF, Ribosomal RNA large subunit methyltransferase F (Q83LU4; by sequence model)
- Shigella flexneri serotype 5b (strain 8401): rlmF, Ribosomal RNA large subunit methyltransferase F (Q0T6F4; by sequence model)
- Shigella sonnei (strain Ss046): rlmF, Ribosomal RNA large subunit methyltransferase F (Q3Z3X8; by sequence model)
- Stutzerimonas stutzeri (strain A1501) (Pseudomonas stutzeri): rlmF, Ribosomal RNA large subunit methyltransferase F (A4VP05; by sequence model)
- Vibrio campbellii (strain ATCC BAA-1116): rlmF, Ribosomal RNA large subunit methyltransferase F (A7N060; by sequence model)
- Vibrio cholerae serotype O1 (strain ATCC 39315 / El Tor Inaba N16961): rlmF, Ribosomal RNA large subunit methyltransferase F (Q9KRM2; by sequence model)
- Vibrio cholerae serotype O1 (strain ATCC 39541 / Classical Ogawa 395 / O395): rlmF, Putative ribosomal RNA large subunit methyltransferase F (A5F7R5; by sequence model)
- Vibrio cholerae serotype O1 (strain M66-2): rlmF, Ribosomal RNA large subunit methyltransferase F (C3LMU1; by sequence model)
- Vibrio parahaemolyticus serotype O3:K6 (strain RIMD 2210633): rlmF, Ribosomal RNA large subunit methyltransferase F (Q87Q26; by sequence model)
- Vibrio vulnificus (strain CMCP6): rlmF, Ribosomal RNA large subunit methyltransferase F (Q8D935; by sequence model)
- Vibrio vulnificus (strain YJ016): rlmF, Ribosomal RNA large subunit methyltransferase F (Q7MLD9; by sequence model)
- Yersinia enterocolitica serotype O:8 / biotype 1B (strain NCTC 13174 / 8081): rlmF, Ribosomal RNA large subunit methyltransferase F (A1JU40; by sequence model)
- Yersinia pestis: rlmF, Ribosomal RNA large subunit methyltransferase F (Q7CJ72; by sequence model)
- Yersinia pestis (strain Pestoides F): rlmF, Ribosomal RNA large subunit methyltransferase F (A4TM00; by sequence model)
- Yersinia pestis bv. Antiqua (strain Angola): rlmF, Ribosomal RNA large subunit methyltransferase F (A9R6I2; by sequence model)
- Yersinia pestis bv. Antiqua (strain Antiqua): rlmF, Ribosomal RNA large subunit methyltransferase F (Q1C6E5; by sequence model)
- Yersinia pestis bv. Antiqua (strain Nepal516): rlmF, Ribosomal RNA large subunit methyltransferase F (Q1CHT7; by sequence model)
- Yersinia pseudotuberculosis serotype I (strain IP32953): rlmF, Ribosomal RNA large subunit methyltransferase F (Q669D4; by sequence model)
- Yersinia pseudotuberculosis serotype IB (strain PB1/+): rlmF, Ribosomal RNA large subunit methyltransferase F (B2K7Y6; by sequence model)
- Yersinia pseudotuberculosis serotype O:1b (strain IP 31758): rlmF, Ribosomal RNA large subunit methyltransferase F (A7FGU1; by sequence model)
- Yersinia pseudotuberculosis serotype O:3 (strain YPIII): rlmF, Ribosomal RNA large subunit methyltransferase F (B1JH95; by sequence model)

Literature: PMID:18021804
